Pathway figure: Type II fatty acid biosynthesis pathway of Bacillus subtilis with mapped transcript correlations RyjaX (same color scale as )
Paper: Identification of Antibiotic Stress-Inducible Promoters: A Systematic Approach to Novel Pathway-Specific Reporter Assays for Antibacterial Drug Discovery. Hans Peter Fischer, et al. Genome Res. 2004 Jan;14(1):90-98. PMC314284, Figure 4
Text mining of the figure suggests these Homo sapiens genes: ADCY3, ADCY5, PRTN3, ACSS2, ADCY2, MCAT, ADCY10, ADCY6, ADCY1, ADCY4, ADCY9, ADCY8, ADCY7

Caption: The type II fatty acid biosynthesis pathway of Bacillus subtilis with mapped transcript correlations RyjaX (same color scale as ). The stars indicate the genes that are apparently controlled by the transcription-factor-binding site. The coloring of the stars reflects the different transcription units: (green) operon (1), (yellow) (2), (blue) (4), (white) (6), and (violet) (9); see text.
